Polypeptide chain elongation in Aspergillus niger (strain ATCC MYA-4892 / CBS 513.88 / FGSC A1513)

Class: Protein biosynthesis

Member: Elongation factor G, mitochondrial, gene mef1, UniProt A2QI77
  Location: Mitochondrion
  Function: Mitochondrial GTPase that catalyzes the GTP-dependent ribosomal translocation step during translation elongation. During this step, the ribosome changes from the pre-translocational (PRE) to the post-translocational (POST) state as the newly formed A-site-bound peptidyl-tRNA and P-site-bound deacylated tRNA move to the P and E sites, respectively. Catalyzes the coordinated movement of the two tRNA molecules, the mRNA and conformational changes in the ribosome.
  Evidence for the pathway: by sequence model
